mir-10b
Type: microRNA
Organism: Homo sapiens
Identifier: URS00004CAC40_9606

Curated causal relations that act on it:
1. DDX5 (Probable ATP-dependent RNA helicase DDX5) up-regulates the quantity of mir-10b (microRNA) by post transcriptional regulation.
  Evidence (PMID 34936874): Both the phosphorylation and sumoylation of DDX5 enhance the formation of a DDX5/Drosha/DGCR8 complex, thus promoting microRNA-10b processing.
2. Microprocessor complex (complex: DGCR8, DROSHA) up-regulates the quantity of mir-10b (microRNA) by post transcriptional regulation.
  Evidence (PMID 34936874): Both the phosphorylation and sumoylation of DDX5 enhance the formation of a DDX5/Drosha/DGCR8 complex, thus promoting microRNA-10b processing.
3. TWIST1 (Twist-related protein 1) increases the expression of mir-10b (microRNA) by transcriptional regulation (indirect).
  Evidence (PMID 23132946; Homo sapiens): We then showed that ectopic expression of MLL fusion genes in both human and mouse normal hematopoietic stem/progenitor cells could significantly down-regulate endogenous expression of miR-495 and that the depletion of MLL fusions resulted in the up-regulation of miR-495. Thus, our data suggest that there is an MLL-fusion–mediated negative regulation of the production of miR-495 in hematopoietic cells.